Organism: Homo sapiens
Source: DIANA-TarBase

Experimentally supported targets (13):
- ATF4 (activating transcription factor 4)
- DPP9 (dipeptidyl peptidase 9)
- EIF4G1 (eukaryotic translation initiation factor 4 gamma 1)
- LAMC1 (laminin subunit gamma 1)
- MAZ (MYC associated zinc finger protein)
- NAMPT (nicotinamide phosphoribosyltransferase)
- PDE4DIP (phosphodiesterase 4D interacting protein)
- PLEC (plectin)
- PRKAR1A (protein kinase cAMP-dependent type I regulatory subunit alpha)
- RASA2 (RAS p21 protein activator 2)
- RBM4 (RNA binding motif protein 4)
- RPS4X (ribosomal protein S4 X-linked)
- SIX4 (SIX homeobox 4)

microRNA: hsa-miR-638
